Pigo (MGI:MGI:1861452)
GO-CAM causal activity model. Organism: Mus musculus.

Annotated activities:
- Pigo has mannose-ethanolamine phosphotransferase activity [mutant phenotype: PMID 10781593]
- Pigo acts in GPI anchor biosynthetic process [mutant phenotype: PMID 10781593]
- Pigo has protein binding [physical interaction: PMID 15632136]